# SCF(COI1) ubiquitin ligase complex, variant CUL1-RBX1B-ASK3
Organism: Arabidopsis thaliana
Complex Portal accession: CPX-1451
Also called: Cullin-Really Interesting New Gene E3 Ligase 1; Cullin-RING E3 ubiquitin ligase 1; SCF-COI1 ubiquitin-ligase complex; CRL1 complex; Cullin-RING Ligase 1 complex; Cullin-RING ubiquitin Ligase 1 complex
Assembly: Heterotetramer

SCF(COI1) is a member of the SCF (Skp1-Cullin-F-box) E3 ubiquitin ligase family, which catalyse the last step of ubiquitination cascade, promoting transfer of ubiquitin from an E2 enzyme to form a covalent bond with a substrate lysine. It perceives jasmonate signal and degrades Jasmonate ZIM Domain (JAZ) proteins, which repress the transcription factor MYC2 (Q39204) that binds to cis-acting elements of jasmonate response genes.

Properties: CUL1 is rigid and elongated and functions as a scaffold in the complex. ASK3 binds to the N-terminal Cullin repeat region 1 of CUL1 (CR1) and acts as an adapter recruiting the F-box protein COI1 which binds jasmonate and the substrate JAZ proteins. RBX1B binds to the C-terminal cullin-homology domain of CUL1 (CH) and recruits the E2 enzyme. N-terminal tri-helical F-box motif of COI1 binds to ASK3 via its C-terminal horseshoe-shaped solenoid domain formed by 18 tandem leucine-rich repeats (LRR). The top surface of the COI1 LRR domain has three long intra-repeat loops (loop-2, loop-12 and loop-14) that are involved in hormone and polypeptide substrate binding. The short Glu200-Val220 sequence of JAZ family protein TIFY10A (Q9LMA8) functions as the JAZ1 degron. Inositol pentakisphosphate functions as a cofactor of COI1 and potentiates jasmonate perception by the complex.

Gene Ontology: SCF ubiquitin ligase complex (GO:0019005); jasmonic acid mediated signaling pathway (GO:0009867); response to jasmonic acid (GO:0009753)

Components:
- jasmonates (CHEBI:24937), 1 copy
- zinc(2+) (CHEBI:29105), 3 copies
- COI1 (Coronatine-insensitive protein 1, UniProt O04197), 1 copy
- CUL1 (Cullin-1, UniProt Q94AH6), 1 copy
- RBX1B (RING-box protein 1b, UniProt Q9M2B0), 1 copy
- ASK3 (SKP1-like protein 3, UniProt Q9SL93), 1 copy

EC: 2.3.2.27
Evidence: biological system reconstruction evidence based on inference from background scientific knowledge used in manual assertion (ECO:0005547)
References: PMID 21554755, PMID 20927106